The regulation of gene expression by p53 in response to X-ray.A, The number of genes whose expression was induced or repressed by more than twofold after X-ray irradiation in p53−/− or p53+/+ mice
The Transcriptional Landscape of p53 Signalling Pathway. Chizu Tanikawa, et al. EBioMedicine. 2017 Jun;20:109-119. PMC5478243, F2

The regulation of gene expression by p53 in response to X-ray.A, The number of genes whose expression was induced or repressed by more than twofold after X-ray irradiation in p53−/− or p53+/+ mice. We added 1 to each FPKM value to filter out genes with low expression levels in this analysis. B, Based on relative changes after X-ray irradiation in wild-type or knockout mice, each gene was categorized into nine groups. Genes that were not induced or reduced more than twofold by X-ray in both p53−/− or p53+/+ mice were defined as X-ray non-responsive genes. The number of genes in eight groups except X-ray non-responsive genes was shown by Radar plots. The horizontal and vertical axes indicate the number of genes which show more than twofold change in knockout mice ((KX + 1)/(K + 1)) and wild type mice ((WK + 1)/(W + 1)), respectively. C, The fraction of p53-dependent X-ray-responsive genes among the X-ray-responsive genes in each tissue. When the induction/repression pattern was not identical between p53+/+ and p53−/− mice, we defined those as p53-dependent X-ray responsive genes.
